Ligand: Cad86C
Organism: Drosophila melanogaster
Protein name: Cadherin-86C

Receptors in cell-cell communication lists:
1. Cad86C (Cadherin-86C): listed by FlyPhoneDB2; other; high rank; annotation